Compound: Tabernanthine
KEGG compound C09274

[Properties]
* Formula: C20H26N2O
* Exact mass: 310.2045
* Mol weight: 310.43

[Classification]
* Phytochemical compounds > Alkaloids > Alkaloids derived from tryptophan and anthranilic acid > Indole alkaloids

[Cross-references]
* CAS: 83-94-3
* PubChem: 11465
* ChEBI: 9386
* KNApSAcK: C00001772
* J-GLOBAL: J9.333E
